mmu-miR-345-5p
Mus musculus, miRTarBase

Content: experimentally tested microRNA to target interactions; genes are those of the organism named

Weak evidence from HITS-CLIP, PMID 21258322 (5):
- 4933427D06Rik (RIKEN cDNA 4933427D06 gene)
- Ccdc127 (coiled-coil domain containing 127)
- Trim65 (tripartite motif-containing 65)
- Atic (5-aminoimidazole-4-carboxamide ribonucleotide formyltransferase/IMP cyclohydrolase)
- Rdh13 (retinol dehydrogenase 13 (all-trans and 9-cis))

Weak evidence from HITS-CLIP, PMID 23142080 (3):
Cox10, Eaf1, Zmiz1

Weak evidence from HITS-CLIP, PMID 25083871 (1):
Lsm12
